TEI 9647
Gallus gallus, Comparative Toxicogenomics Database, MeSH C400545

Interactions in context:
- TEI 9647 analog binds to and affects the activity of VDR protein (PMID 17125259)
